Regulon: FadR regulon
Species: Glaciecola sp. HTCC2999
Database: RegPrecise 3
Biological process: Fatty acid degradation
Effector: Palmitoyl-CoA; Oleoyl-CoA
Regulator family: GntR/Others
Regulator locus tag: GHTCC_010100007592
Regulog: FadR - Alteromonadales
Regulator type: Transcription factor
Regulation mode: repressor (activator)
Size: 6 genes in 4 operons
Method: comparative genomics reconstruction; positions are relative to the first gene's start codon

Regulated operons:
- fadB-fadA. Site: TACTTGTAAGACCAGTT at -67 (score 4.4). Genes: fadB (GHTCC_010100011184): Enoyl-CoA hydratase (EC 4.2.1.17) / Delta(3)-cis-delta(2)-trans-enoyl-CoA isomerase (EC 5.3.3.8) / 3-hydroxyacyl-CoA dehydrogenase (EC 1.1.1.35) / 3-hydroxybutyryl-CoA epimerase (EC 5.1.2.3); fadA (GHTCC_010100011179): 3-ketoacyl-CoA thiolase (EC 2.3.1.16) @ Acetyl-CoA acetyltransferase (EC 2.3.1.9).
- fadI-fadJ. Site: TAGAGGTCGGACCACTG at -100 (score 4.8). Genes: fadI (GHTCC_010100010338): FadI component of anaerobic fatty acid oxidation complex; fadJ (GHTCC_010100010333): FadJ component of anaerobic fatty acid oxidation complex.
- fadE. Site: ATCTGGTCTGACCATCA at -27 (score 4.6). Genes: fadE (GHTCC_010100006812): Acyl-CoA dehydrogenase, short-chain specific (EC 1.3.99.2).
- fadE2. Site: AACTGGTCAGATGAGCT at -59 (score 4.9). Genes: fadE2 (GHTCC_010100000785): Acyl-CoA dehydrogenase, short-chain specific (EC 1.3.99.2).
